1-chloro-2,4-dinitrobenzene-glutathione conjugate
Rattus norvegicus, Comparative Toxicogenomics Database, MeSH C042630

Effects on cell and tissue processes:
- [benzyl isothiocyanate results in increased glutathione transferase activity] which results in increased abundance of 1-chloro-2,4-dinitrobenzene-glutathione conjugate, in Liver (PMID 9794803)
- [beta-Naphthoflavone results in increased glutathione transferase activity] which results in increased abundance of 1-chloro-2,4-dinitrobenzene-glutathione conjugate, in Liver (PMID 9794803)
- [Butylated Hydroxyanisole results in increased glutathione transferase activity] which results in increased abundance of 1-chloro-2,4-dinitrobenzene-glutathione conjugate, in Liver (PMID 9794803)
- [indole-3-carbinol results in increased glutathione transferase activity] which results in increased abundance of 1-chloro-2,4-dinitrobenzene-glutathione conjugate, in Liver (PMID 9794803)
- [oltipraz results in increased glutathione transferase activity] which results in increased abundance of 1-chloro-2,4-dinitrobenzene-glutathione conjugate, in Liver (PMID 9794803)
- [Phenobarbital results in increased glutathione transferase activity] which results in increased abundance of 1-chloro-2,4-dinitrobenzene-glutathione conjugate, in Liver (PMID 9794803)
- [stilbene oxide results in increased glutathione transferase activity] which results in increased abundance of 1-chloro-2,4-dinitrobenzene-glutathione conjugate, in Liver (PMID 9794803)
